SynGO synapse annotation of Braf
Organism: Mus musculus
Type: Gene Ontology causal activity model
Rationale: "e-LTP was tested with extracellular field recordings in stratum radiatum of hippocampal slices and was studied with a 2-theta-burst tetanus, because this pattern of stimulation is thought to reflect normal hippocampal patterns of activation during learning (Ranck, 1973; Otto et al., 1991). Our results demonstrate that e-LTP was deficient in the mutants." "The relationship between evoked fiber volleys and field EPSPs (fEPSPs) was indistinguishable between the Tg(αcre)B-raf-/- mutants (n = 12) and their B-raff/f controls (n = 13; Fig. 7A). Additionally, paired-pulse facilitation was also indistinguishable between the knockouts (n = 11) and the control mice (n = 12), suggesting that this forebrain- and neuron-specific knockout did not disrupt either synaptic transmission or presynaptic plasticity (Fig. 7B). Altogether, these results indicate that the conditional mutation of the B-raf gene does not compromise the general health of hippocampal slices, synaptic transmission, or certain measures of presynaptic plasticity.". Experimental description: M&M: "The floxed B-raf mice (B-raff/f) mice were generated by"

Annotated activities:
1. activity of Braf [field potential recording, knockout, patch-clamp recording: PMID 16342120]
   part of: postsynaptic modulation of chemical synaptic transmission (occurs in glutamatergic synapse (part of hippocampal formation)) [PMID 16342120]

Gene products: Braf